Pathway figure: Wnt, Hedgehog, and Notch canonical signaling pathways
Paper: Targeting Signaling Pathways in Cancer Stem Cells for Cancer Treatment. Jeffrey Koury, et al. Stem Cells Int. 2017;2017:2925869. PMC5357538, F2
Candidate Homo sapiens genes, from OCR of the figure and alias matching: SHH, SMO, IHH, SUFU, APC, TEF

Caption: Wnt, Hedgehog, and Notch canonical signaling pathways. (a) In the canonical Wnt signaling pathway, when Wnt ligand binds to FZD and LRP receptors, the β-catenin destruction complex (Axin, GSK3, APC, and CK1) is decomposed, and active β-catenin accumulates and translocates to the nucleus for target gene transcription. (b) In the canonical Hedgehog pathway, when ligand binds to PTCH, the inhibitory effect of PTCH to SMO is removed. Subsequently GLI is activated and translocates into nucleus for target gene transcription. (c) In the canonical Notch pathway, delta-like or Jagged ligand binds to Notch receptor and a series of extracellular and intracellular cleavages occur, and NICD translocates to the nucleus to regulate target gene transcription. For the detailed pathway information, please refer to the text.
